Gibberellin A15 open lactone
KEGG compound C11860

Properties
Formula: C20H28O5
Exact mass: 348.1937
Mol weight: 348.43

Reactions
Gibberellin A12 + 2-Oxoglutarate + Oxygen <=> Gibberellin A15 open lactone + Succinate + CO2 (R06322, EC 1.14.11.12)
Gibberellin A15 open lactone + 2-Oxoglutarate + Oxygen <=> Gibberellin A24 + Succinate + CO2 + H2O (R06323, EC 1.14.11.12)
Gibberellin A15 open lactone <=> Gibberellin A44 diacid (R06330)
Gibberellin A15 open lactone <=> Gibberellin A37 open lactone (R06334)

Pathways
Diterpenoid biosynthesis (map00904)
Metabolic pathways (map01100)
Biosynthesis of secondary metabolites (map01110)

Modules
Gibberellin A4/A1 biosynthesis, plants, GA12/GA53 => GA4/GA1 (M00928)

Classification
Lipids > PR  Prenol lipids > PR01 Isoprenoids > PR0104 C20 isoprenoids (diterpenes) > PR010417 Gibberellins
Phytochemical compounds > Terpenoids > Diterpenoids (C20) > Gibberellins

Cross-references
CAS: 88373-66-4
PubChem: 14022
LIPIDMAPS: LMPR0104170017
NIKKAJI: J2.777.645K
